# CD34 signalling
Organism: Mus musculus
Source: CellChatDB v2

Ligand -> receptor pairs (+ joins subunits):
Cd34 -> Selp (cell-cell contact; PMID 18606703)

Ligand-side genes: Cd34 (Hematopoietic progenitor cell antigen CD34)
Receptor genes: Selp (P-selectin)